Automatic matches of the figure's words to Mus musculus gene names (unchecked): Muc5ac, Ahr, Il1

Caption: Illustration of the effect of BRL treatment on a murine model of allergic asthma with co-exposure to OVA and LPS. BRL alleviated both eosinophilic and neutrophilic inflammation. Notably, BRL attenuated mucus hypersecretion, neutrophil infiltration, and the elevated levels of IL-6 and IL-1β, all of which were synergistically amplified by both types of inflammation. The illustration was created using smart.servier.com. The confirmed signaling pathways in this study were indicated as a solid arrow; the potentially expected signaling pathways were presented to a dashed arrow; the inhibitory effect of BRL in this asthma murine model were presented as a red bar; the main pathogenetic pathway of this asthma murine model associated to the effect of BRL were presented to large orange and gray arrows. OVA, ovalbumin; LPS, lipopolysaccharide; DC, dendritic cell; Th0, naïve T cell; Th2, type 2 helper T cell; IgE, immunoglobulin E; IL, interleukin; NK cell, natural killer cell
Paper: BRL-50481 Ameliorates Lung Inflammation in a Murine Model of Ovalbumin-Induced Allergic Asthma with Co-Exposure to Lipopolysaccharide. Oh Seong Kwon, et al. Biomol Ther (Seoul). 2025 Jul 1;33(4). PMC12215039, F8
Pathway figure: Illustration of the effect of BRL treatment on a murine model of allergic asthma with co-exposure to OVA and LPS
